Data on one enzyme class from the literature (BRENDA) (part 1 of 5)
Reaction: Preferred amino acids around the cleavage site can be denoted BBBBxHx-/-H, in which B denotes Arg or Lys, H denotes a hydrophobic amino acid, and x is any amino acid. The only known protein substrates are mitogen-activated protein (MAP) kinase kinases

Reaction and mechanism:
- Preferred amino acids around the cleavage site can be denoted BBBBxHx-/-H, in which B denotes Arg or Lys, H denotes a hydrophobic amino acid, and x is any amino acid. The only known protein substrates are mitogen-activated protein (MAP) kinase kinases (From the bacterium Bacilus anthracis that causes anthrax. One of three proteins that are collectively termed anthrax toxin. Cleaves several MAP kinase kinases near their N-termini, preventing them from phosphorylating the downstream mitogen-activated protein kinases); Bacillus anthracis [Duesbery 1998]
- Preferred amino acids around the cleavage site can be denoted BBBBxHx-/-H, in which B denotes Arg or Lys, H denotes a hydrophobic amino acid, and x is any amino acid. The only known protein substrates are mitogen-activated protein (MAP) kinase kinases (mechanism); Bacillus anthracis [Tonello 2003, Pellizzari 1999]
- Preferred amino acids around the cleavage site can be denoted BBBBxHx-/-H, in which B denotes Arg or Lys, H denotes a hydrophobic amino acid, and x is any amino acid. The only known protein substrates are mitogen-activated protein (MAP) kinase kinases (pre-steady-state kinetics of anthrax lethal factor proteolysis follows a four-step mechanism as follows: initial substrate binding, rearrangement of the enzyme-substrate complex, a rate-limiting cleavage step, and product release); Bacillus anthracis [Zakharova 2009]

Natural substrates and products:
- an extremely polymorphic gene in the locus Nalp1b, is the primary mediator of mouse macrophage susceptibility to LeTx. LeTx-induced macrophage death requires caspase-1, which is activated in susceptible, but not resistant, macrophages after intoxication, suggesting that Nalp1b directly or indirectly activates caspase-1 in response to LeTx; Bacillus subtilis [Boyden 2006]
- anthrax lethal factor cleaves and inactivates extracellular signal-regulated kinase kinases of the mitogen-activated protein kinase pathway in human dermal microvascular endothelial cells; Bacillus anthracis [Alfano 2009]
- lethal factor acts directly on T and B lymphocytes, blocking antigen receptor-dependent proliferation, cytokine production and Ig production. In this manner, lethal factor mounts a broad-based attack on host-immunity, thus providing Bacillus anthracis with multiple mechanisms for avoiding protective host responses; Bacillus anthracis [Xu 2007]
- lethal factor cleaves it substrates between P1 and P1 and has a broad specificity with preference toward hydrophobic residues, but not charged or branched residues. The most preferred residues are, from P1 to P3, Trp, Leu, Met, Tyr, Pro, and Leu; Bacillus anthracis [Li 2011]
- lethal toxin treatment of murine J774A.1 macrophages results in caspase-1 recruitment to the Nalp1b-containing complex, concurrent with processing of cytosolic caspase-1 substrates. Nalp1b belongs to the NLR family of intracellular surveillance proteins, which are able to recognize pathogen-associated molecular patterns, including lipopolysaccharide (LPS). Nalp1b and caspase-1 are able to interact with each other; Bacillus anthracis [Nour 2009]
- prevention of inflammatory response of immune system by preventing interleukin-8 expression: selective blocking of histone H3 phosphorylation at serine 10 and acetylation at lysine 14, H3 normally promotes the accessibility of NF-kappaB (transcription factor for inflammatory gene expression) to target promoters, the histone blocking is mitigated by cleaving mitogen-activated protein kinase kinase, thus preventing the activation of p38-mitogen-activated protein kinase and extracellular signal-regulated kinase; Bacillus anthracis [Raymond 2009]
- MAP kinase kinase 3b + H2O -> ?; Bacillus anthracis [Liu 2012]
- Mca-KKPTPIQLN-Dnp + H2O -> Mca-KKPTP + IQLN-Dnp; Bacillus anthracis [Li 2011]
- Mca-KKVYPYPMEK-Dnp + H2O -> Mca-KKVYP + YPMEK-Dnp; Bacillus anthracis [Li 2011]
- Mca-KKWLMYPLEK-Dnp + H2O -> Mca-KKWLM + YPLEK-Dnp; Bacillus anthracis [Li 2011]
- MEK-1 + H2O -> ?; Bacillus anthracis [Goldberg 2017]
- MEK-2 + H2O -> ?; Bacillus anthracis [Goldberg 2017]
- mitogen-activated protein kinase + H2O -> ? (cleavage within N-terminus of MAPKKs); Bacillus anthracis [Tonello 2003]
- mitogen-activated protein kinase + H2O -> ? (inactivation of substrate); Bacillus anthracis [Duesbery 1998]
- mitogen-activated protein kinase kinase + H2O -> ?; Bacillus anthracis [Vuyisich 2012, Guichard 2010, Xie 2011, Ma 2017, Kong 2015]
- mitogen-activated protein kinase kinase 1 + H2O -> ?; Bacillus anthracis [Bromberg-White 2010, Lo 2015, Goldberg 2016, Zhang 2015, Young 2018]
- mitogen-activated protein kinase kinase 2 + H2O -> ?; Bacillus anthracis [Bromberg-White 2010]
- mitogen-activated protein kinase kinase 3 + H2O -> ?; Bacillus anthracis [Bromberg-White 2010]
- mitogen-activated protein kinase kinase 4 + H2O -> ?; Bacillus anthracis [Bromberg-White 2010]
- mitogen-activated protein kinase kinase 6 + H2O -> ?; Bacillus anthracis [Bromberg-White 2010]
- mitogen-activated protein kinase kinase 7 + H2O -> ?; Bacillus anthracis [Bromberg-White 2010]
- mitogen-activated protein kinase kinase-1 + H2O -> ?; Bacillus anthracis [Goldberg 2017]
- mitogen-activated protein kinase kinase-3 + H2O -> ?; Bacillus anthracis [Goldberg 2017]
- mitogen-activated protein kinase kinase-4 + H2O -> ?; Bacillus anthracis [Goldberg 2017]
- mitogen-activated protein kinase kinase-6 + H2O -> ?; Bacillus anthracis [Goldberg 2017]
- mitogen-activated protein kinase kinase-7 + H2O -> ?; Bacillus anthracis [Goldberg 2017]
- NACHT leucine-rich repeat and pyrin domain-containing protein 1B + H2O -> ?; Bacillus anthracis [Goldberg 2017]
- SKARRKKVYPYPXENFPPSTARPT + H2O -> SKARRKKVYP + YPXENFPPSTARPT; Bacillus anthracis [Kuklenyik 2011]

Substrates and products:
- cleavage occurs within the N-terminal proline-rich regions of MAPKKs, consensus motifs; Bacillus anthracis [Vitale 2000]
- does not cleave MEK5; Bacillus anthracis [Xu 2007]
- participates in the activation of caspase-1; Bacillus anthracis [Fink 2008]
- the enzyme does not degrade mitogen-activated protein kinase kinase 7, Erk1/2, p38 and JNK1/2; Bacillus anthracis [Ouyang 2017]
- (7-methoxycoumarin-4-yl)acetyl-AKVYPYPME-(2,4-dinitrophenyldiaminopropionic acid) + H2O -> (7-methoxycoumarin-4-yl)acetyl-AKVYP + YPME-(2,4-dinitrophenyldiaminopropionic acid); Bacillus anthracis [Goldberg 2017]
- 83 kDa full-length protective antigen + H2O -> 20 kDa N-terminal fragment of protective antigen + 63 kDa N-terminal fragment of protective antigen; Bacillus anthracis [Chvyrkova 2007]
- acetyl-Gly-Tyr-beta-Ala-Arg-Arg-Arg-Arg-Arg-Arg-Arg-Arg-Val-Leu-Arg-4-nitroanilide + H2O -> ?; Bacillus anthracis [Young 2018]
- acetyl-Gly-Tyr-beta-Ala-Arg-Arg-Arg-Arg-Arg-Arg-Arg-Arg-Val-Leu-Arg-7-amido-4-methylcoumarin + H2O -> ?; Bacillus anthracis [Young 2018]
- acetyl-Gly-Tyr-betaAla-RRRRRRRRVLR-4-nitroanilide + H2O -> ?; Bacillus anthracis [Saebel 2011]
- acetyl-GYbetaARRRRRRRRVLR-4-nitroanilide + H2O -> ?; Bacillus anthracis [Lo 2015]
- acetyl-GYbetaARRRRRRRRVLR-4-nitroanilide + H2O -> ? (commercial substrate S-pNA); Bacillus anthracis [Lo 2014]
- AcG-Y-betaA-R-R-R-A-R-R-R-R-V-L-R-4-nitroanilide + H2O -> AcG-Y-betaA-R-R-R-A-R-R-R-R-V-L-R + 4-nitroaniline; Bacillus anthracis [Tonello 2003]
- AcM-L-A-R-R-R-P-V-L-P-4-nitroanilide + H2O -> AcM-L-A-R-R-R-P-V-L-P + 4-nitroaniline; Bacillus anthracis [Tonello 2003]
- AcR-R-R-R-V-L-R-4-methylcoumarin-7-amide + H2O -> AcR-R-R-R-V-L-R + 7-amino-4-methylcoumarin; Bacillus anthracis [Tonello 2003]
- AcR-R-R-R-V-L-R-4-nitroanilide + H2O -> AcR-R-R-R-V-L-R + 4-nitroaniline; Bacillus anthracis [Tonello 2003]
- dansyl-RDIRRITLFSLH -> ? (i.e. S20D, substrate isolated from phage library); Bacillus anthracis [Zakharova 2009]
- Dsor1 kinase + H2O -> ? (Dsor1 is a Drosophila mitogen-activated protein kinase kinase); Bacillus anthracis [Guichard 2006]
- fluorescein-QRRKKVYPYPME + H2O -> fluorescein-QRRKKVYP + YPME (i.e. LF15, peptide substrate isolated from second-iteration substrate phage library); Bacillus anthracis [Zakharova 2009]
- fluorescence resonance energy transfer peptide MAPKKide + H2O -> ?; Bacillus anthracis [Kuzmic 2006]
- Hep kinase + H2O -> ? (Hep (Hemipterous) is a Drosophila mitogen-activated protein kinase kinase; product: incubation of Hep with anthrax lethal factor generates a product of about 44 kDa); Bacillus anthracis [Guichard 2006]
- In2LF + H2O -> In2LF fragments; Bacillus anthracis [Kong 2015]
- Lic kinase + H2O -> ? (Lic (Licorne) is a Drosophila mitogen-activated protein kinase kinase); Bacillus anthracis [Guichard 2006]
- MAPKKide + H2O -> ?; Bacillus anthracis [Young 2018]
- MEK1 + H2O -> ? (i.e. signal-regulated kinase activator kinase); Bacillus anthracis [Abrami 2010]
- MEK1 + H2O -> ? (mitogen-activated protein kinase kinase, cleavage between residues 8-9); Bacillus anthracis [Dalkas 2009]
- MEK2 + H2O -> ? (mitogen-activated protein kinase kinase, cleavage between residues 10-11); Bacillus anthracis [Dalkas 2009]
- mitogen activated protein kinase kinase + H2O -> ?; Bacillus anthracis [Gaddis 2008]
- mitogen activated protein kinase kinase 1 + H2O -> ?; Bacillus anthracis [Chapelsky 2008]
- mitogen-activated protein kinase + H2O -> ?; Bacillus anthracis [Gaddis 2007, Wickliffe 2008a, Kuzmic 2006, Juris 2007, deCathelineau 2009]
- mitogen-activated protein kinase + H2O -> ? (substrate: MAPKK3, i.e. MKK3); Bacillus anthracis [Pellizzari 1999]
- mitogen-activated protein kinase + H2O -> ? (substrate: MAPKK4, MAPKK6, MAPKK7, no substrate: MAPKK5); Bacillus anthracis [Vitale 2000]
- mitogen-activated protein kinase + H2O -> ? (substrates: MAPKK1, MAPKK2); Bacillus anthracis [Duesbery 1998]
- mitogen-activated protein kinase 3 + H2O -> ?; Bacillus anthracis [Muehlbauer 2007]
- mitogen-activated protein kinase kinase + H2O -> (not stated); Bacillus anthracis [Rossi Paccani 2007]
- mitogen-activated protein kinase kinase + H2O -> ?; Bacillus anthracis [Xu 2007, Liu 2008, Schepetkin 2006, Dalkas 2008, Alfano 2008, Bolcome 2008]
- mitogen-activated protein kinase kinase + H2O -> ? (anthrax lethal toxin cleaves mitogen-activated protein kinase kinase/MEK/MAPKK 1-4 and 6, but not mitogen-activated protein kinase kinase 5 and 7 in murine neutrophils); Bacillus anthracis [Xu 2008]
- mitogen-activated protein kinase kinase 1 + H2O -> ?; Bacillus anthracis [Fink 2008, Ouyang 2017]
- mitogen-activated protein kinase kinase 1 + H2O -> ? (all but one of the mitogen-activated protein kinase kinases (MEK) are cleaved within 3 h, and the cleavage of MEKs in keratinocytes leads to their subsequent proteasome-mediated degradation at different rates); Bacillus anthracis [Kocer 2008]
- mitogen-activated protein kinase kinase 1 + H2O -> ? (specifically cleaves the aminoterminal 7 amino acids of mitogen-activated protein kinase kinases); Bacillus anthracis [During 2007]
- mitogen-activated protein kinase kinase 2 + H2O -> ?; Bacillus anthracis [Ouyang 2017]
- mitogen-activated protein kinase kinase 2 + H2O -> ? (all but one of the mitogen-activated protein kinase kinases (MEK) are cleaved within 3 h, and the cleavage of MEKs in keratinocytes leads to their subsequent proteasome-mediated degradation at different rates); Bacillus anthracis [Kocer 2008]
- mitogen-activated protein kinase kinase 2 + H2O -> ? (specifically cleaves the aminoterminal 7 amino acids of mitogen-activated protein kinase kinases); Bacillus anthracis [During 2007]
- mitogen-activated protein kinase kinase 3 + H2O -> ?; Bacillus anthracis [Fink 2008, Ouyang 2017]
- mitogen-activated protein kinase kinase 3 + H2O -> ? (all but one of the mitogen-activated protein kinase kinases (MEK) are cleaved within 3 h, and the cleavage of MEKs in keratinocytes leads to their subsequent proteasome-mediated degradation at different rates); Bacillus anthracis [Kocer 2008]
- mitogen-activated protein kinase kinase 3 + H2O -> ? (specifically cleaves the aminoterminal 7 amino acids of mitogen-activated protein kinase kinases); Bacillus anthracis [During 2007]
- mitogen-activated protein kinase kinase 3b + H2O -> ?; Bacillus anthracis [Guichard 2006]
- mitogen-activated protein kinase kinase 4 + H2O -> ?; Bacillus anthracis [Ouyang 2017]

Enzyme: EC 3.4.24.83: anthrax lethal factor endopeptidase.
Class: Hydrolases > Acting on peptide bonds (peptidases) > Metalloendopeptidases
Synonyms: anthrax lethal factor, anthrax lethal factor protease, anthrax lethal toxin, anthrax LF, Bacillus anthracis lethal toxin, lethal factor, lethal factor of anthrax toxin, lethal toxin, LeTx, LF, LTx
Protein:
- Bacillus anthracis, Bacillus subtilis, Bacillus anthracis BH450, Bacillus anthracis 34F2 [Vitale 2000, Duesbery 1998, Pannifer 2001, Tonello 2003, Pellizzari 1999, Rossetto 2000, Glomski 2007, Gubbins 2006, Bergman 2005, Comer 2005, Koya 2005, Xu 2007, Baillie 2006, Cui 2006, Gujraty 2005, Boyden 2006, Mendelson 2005, Sloat 2006, Moayeri 2008, Karginov 2007, Gaddis 2007, Muehlbauer 2007, Wickliffe 2008a, Rossi Paccani 2007, During 2007]
- further papers [Kuzmic 2006, Juris 2007, Liu 2008, Chang 2006, Schepetkin 2006, Dalkas 2008, Alfano 2008, Guichard 2006, Bolcome 2008, Fink 2008, Barson 2008, Tan 2009, Jung 2008, Gaddis 2008, Reig 2008, Wickliffe 2008b, Levin 2008, Omland 2008, Chou 2008, Shaw 2008, Nour 2009, deCathelineau 2009, Kocer 2008, Xu 2008, Warfel 2008]
- further papers [Alfano 2009, Chapelsky 2008, Ha 2010, Pentelute 2010, Raymond 2010, Ngai 2010, Kong 2009, Zakharova 2009, Chiu 2009, Hu 2009, Moayeri 2009, Abrami 2010, Dalkas 2009, Kuklenyik 2011, Li 2011, Saebel 2011, Little 2011, Liu 2012, Thomas 2011, Vuyisich 2012, Guichard 2010, Rivera 2010, Bromberg-White 2010, Xie 2011, Ouyang 2014]
- further papers [Antonelli 2014]
- single mutant strain RP9 producing active lethal factor and inactive edema factor, and double-mutant strain RPLC2 producing inactive lethal factor and edema factor, action in mouse model and in human epithelial lung cells; Bacillus anthracis [Raymond 2009]
- lef (P15917); Bacillus anthracis [Dalkas 2010, Maize 2014, Moayeri 2013, Vourtsis 2014, Montpellier 2013, Lo 2014, Liao 2014, Sun 2012, Levinsohn 2012, Kassab 2013, Lo 2015, Goldberg 2016, Maize 2015, Zhang 2015, Ma 2017, Ouyang 2017, Goldberg 2017, Krantz 2016, Young 2018, Kong 2015]
- Q52NH3; Bacillus anthracis [Chvyrkova 2007]

References:
[Vitale 2000] Vitale, G.; Bernardi, L.; Napolitani, G.; Mock, M.; Montecucco, C. Susceptibility of mitogen-activated protein kinase kinase family members to proteolysis by anthrax lethal factor (2000), Biochem. J., 352, 739-745.
[Duesbery 1998] Duesbery, N.S.; Webb, C.P.; Leppla, S.H.; Gordon, V.M.; Klimpel, K.R.; Copeland, T.D.; Ahn, N.G.; Oskarsson, M.K.; Fukasawa, K.; Paull, K.D.; Vande Woude, G.F. Proteolytic inactivation of MAP-kinase-kinase by anthrax lethal factor (1998), Science, 280, 734-737.
[Pannifer 2001] Pannifer, A.D.; Wong, T.Y.; Schwarzenbacher, R.; Renatus, M.; Petosa, C.; Bienkowska, J.; Lacy, D.B.; Collier, R.J.; Park, S.; Leppla, S.H.; Hanna, P.; Liddington, R.C. Crystal structure of the anthrax lethal factor (2001), Nature, 414, 229-233.
[Tonello 2003] Tonello, F.; Ascenzi, P.; Montecucco, C. The metalloproteolytic activity of the anthrax lethal factor is substrate-inhibited (2003), J. Biol. Chem., 278, 40075-40078.
[Pellizzari 1999] Pellizzari, R.; Guidi-Rontani, C.; Vitale, G.; Mock, M.; Montecucco, C. Anthrax lethal factor cleaves MKK3 in macrophages and inhibits the LPS/IFNgamma-induced release of NO and TNFalpha (1999), FEBS Lett., 462, 199-204.
[Rossetto 2000] Rossetto, O.; de Bernard, M.; Pellizzari, R.; Vitale, G.; Caccin, P.; Schiavo, G.; Montecucco, C. Bacterial toxins with intracellular protease activity (2000), Clin. Chim. Acta, 291, 189-199.
[Glomski 2007] Glomski, I.J.; Fritz, J.H.; Keppler, S.J.; Balloy, V.; Chignard, M.; Mock, M.; Goossens, P.L. Murine splenocytes produce inflammatory cytokines in MyD88-dependent response to Bacillus anthracis spores (2007), cell. Microbiol., 9, 502-513.
[Gubbins 2006] Gubbins, M.J.; Berry, J.D.; Corbett, C.R.; Mogridge, J.; Yuan, X.Y.; Schmidt, L.; Nicolas, B.; Kabani, A.; Tsang, R.S. Production and characterization of neutralizing monoclonal antibodies that recognize an epitope in domain 2 of Bacillus anthracis protective antigen (2006), FEMS Immunol. Med. Microbiol., 47, 436-443.
[Bergman 2005] Bergman, N.H.; Passalacqua, K.D.; Gaspard, R.; Shetron-Rama, L.M.; Quackenbush, J.; Hanna, P.C. Murine macrophage transcriptional responses to Bacillus anthracis infection and intoxication (2005), Infect. Immun., 73, 1069-1080.
[Comer 2005] Comer, J.E.; Galindo, C.L.; Chopra, A.K.; Peterson, J.W. GeneChip analyses of global transcriptional responses of murine macrophages to the lethal toxin of Bacillus anthracis (2005), Infect. Immun., 73, 1879-1885.
[Koya 2005] Koya, V.; Moayeri, M.; Leppla, S.H.; Daniell, H. Plant-based vaccine: mice immunized with chloroplast-derived anthrax protective antigen survive anthrax lethal toxin challenge (2005), Infect. Immun., 73, 8266-8274.
[Xu 2007] Xu, L.; Frucht, D.M. Bacillus anthracis: A multi-faceted role for anthrax lethal toxin in thwarting host immune defenses (2007), Int. J. Biochem. Cell Biol., 39, 20-24.
[Baillie 2006] Baillie, L.W.J. Past, imminent and future human medical countermeasures for anthrax (2006), J. Appl. Microbiol., 101, 594-606.
[Cui 2006] Cui, X.; Li, Y.; Li, X.; Haley, M.; Moayeri, M.; Fitz, Y.; Leppla, S.H.; Eichacker, P.Q. Sublethal doses of Bacillus anthracis lethal toxin inhibit inflammation with lipopolysaccharide and Escherichia coli challenge but have opposite effects on survival (2006), J. Infect. Dis., 193, 829-840.
[Gujraty 2005] Gujraty, K.; Sadacharan, S.; Frost, M.; Poon, V.; kane, R.S.; Mogridge, J. Functional characterization of peptide-based anthrax toxin inhibitors (2005), Mol. Pharmacol., 2, 367-372.
[Boyden 2006] Boyden, E.D.; Dietrich, W.F. Nalp1b controls mouse macrophage susceptibility to anthrax lethal toxin (2006), Nat. Genet., 38, 240-244.
[Mendelson 2005] Mendelson, I.; Gat, O.; Aloni-Grinstein, R.; Altboum, Z.; Inbar, I.; Kronman, C.; Bar-Haim, E.; Cohen, S.; Velan, B.; Shafferman, A. Efficacious, nontoxigenic Bacillus anthracis spore vaccines based on strains expressing mutant variants of lethal toxin components (2005), Vaccine, 23, 5688-5697.
[Sloat 2006] Sloat, B.R.; Cui, Z. Nasal immunozation with a dual antigen anthrax vaccine induced strong mucosal and systemic immune responses against toxins and bacilli (2006), Vaccine, 24, 6405-6413.
[Moayeri 2008] Moayeri, M.; Robinson, T.M.; Leppla, S.H.; Karginov, V.A. In vivo efficacy of beta-cyclodextrin derivatives against anthrax lethal toxin (2008), Antimicrob. Agents Chemother., 52, 2239-2241.
[Chvyrkova 2007] Chvyrkova, I.; Zhang, X.C.; Terzyan, S. Lethal factor of anthrax toxin binds monomeric form of protective antigen (2007), Biochem. Biophys. Res. Commun., 360, 690-695.
[Karginov 2007] Karginov, V.A.; Nestorovich, E.M.; Schmidtmann, F.; Robinson, T.M.; Yohannes, A.; Fahmi, N.E.; Bezrukov, S.M.; Hecht, S.M. Inhibition of S. aureus alpha-hemolysin and B. anthracis lethal toxin by beta-cyclodextrin derivatives (2007), Bioorg. Med. Chem., 15, 5424-5431.
[Gaddis 2007] Gaddis, B.D.; Avramova, L.V.; Chmielewski, J. Inhibitors of anthrax lethal factor (2007), Bioorg. Med. Chem. Lett., 17, 4575-4578.
[Muehlbauer 2007] Muehlbauer, S.M.; Evering, T.H.; Bonuccelli, G.; Squires, R.C.; Ashton, A.W.; Porcelli, S.A.; Lisanti, M.P.; Brojatsch, J. Anthrax lethal toxin kills macrophages in a strain-specific manner by apoptosis or caspase-1-mediated necrosis (2007), Cell Cycle, 6, 758-766.
[Wickliffe 2008a] Wickliffe, K.E.; Leppla, S.H.; Moayeri, M. Anthrax lethal toxin-induced inflammasome formation and caspase-1 activation are late events dependent on ion fluxes and the proteasome (2008), Cell. Microbiol., 10, 332-343.
[Rossi Paccani 2007] Rossi Paccani, S.; Tonello, F.; Patrussi, L.; Capitani, N.; Simonato, M.; Montecucco, C.; Baldari, C.T. Anthrax toxins inhibit immune cell chemotaxis by perturbing chemokine receptor signalling (2007), Cell. Microbiol., 9, 924-929.
[During 2007] During, R.L.; Gibson, B.G.; Li, W.; Bishai, E.A.; Sidhu, G.S.; Landry, J.; Southwick, F.S. Anthrax lethal toxin paralyzes actin-based motility by blocking Hsp27 phosphorylation (2007), EMBO J., 26, 2240-2250.
[Kuzmic 2006] Kuzmic, P.; Cregar, L.; Millis, S.Z.; Goldman, M. Mixed-type noncompetitive inhibition of anthrax lethal factor protease by aminoglycosides (2006), FEBS J., 273, 3054-3062.
[Juris 2007] Juris, S.J.; Melnyk, R.A.; Bolcome, R.E.; Chan, J.; Collier, R.J. Cross-linked forms of the isolated N-terminal domain of the lethal factor are potent inhibitors of anthrax toxin (2007), Infect. Immun., 75, 5052-5058.
[Liu 2008] Liu, S.; Wang, H.; Currie, B.M.; Molinolo, A.; Leung, H.J.; Moayeri, M.; Basile, J.R.; Alfano, R.W.; Gutkind, J.S.; Frankel, A.E.; Bugge, T.H.; Leppla, S.H. Matrix metalloproteinase-activated anthrax lethal toxin demonstrates high potency in targeting tumor vasculature (2008), J. Biol. Chem., 283, 529-540.
[Chang 2006] Chang, H.H.; Tsai, M.F.; Chung, C.P.; Chen, P.K.; Hu, H.I.; Kau, J.H.; Huang, H.H.; Lin, H.C.; Sun, D.S. Single-step purification of recombinant anthrax lethal factor from periplasm of Escherichia coli (2006), J. Biotechnol., 126, 277-285.
[Schepetkin 2006] Schepetkin, I.A.; Khlebnikov, A.I.; Kirpotina, L.N.; Quinn, M.T. Novel small-molecule inhibitors of anthrax lethal factor identified by high-throughput screening (2006), J. Med. Chem., 49, 5232-5244.
[Dalkas 2008] Dalkas, G.A.; Papakyriakou, A.; Vlamis-Gardikas, A.; Spyroulias, G.A. Low molecular weight inhibitors of the protease anthrax lethal factor (2008), Mini Rev. Med. Chem., 8, 290-306.
[Alfano 2008] Alfano, R.W.; Leppla, S.H.; Liu, S.; Bugge, T.H.; Herlyn, M.; Smalley, K.S.; Bromberg-White, J.L.; Duesbery, N.S.; Frankel, A.E. Cytotoxicity of the matrix metalloproteinase-activated anthrax lethal toxin is dependent on gelatinase expression and B-RAF status in human melanoma cells (2008), Mol. Cancer Ther., 7, 1218-1226.
[Guichard 2006] Guichard, A.; Park, J.M.; Cruz-Moreno, B.; Karin, M.; Bier, E. Anthrax lethal factor and edema factor act on conserved targets in Drosophila (2006), Proc. Natl. Acad. Sci. USA, 103, 3244-3249.
[Bolcome 2008] Bolcome, R.E.; Sullivan, S.E.; Zeller, R.; Barker, A.P.; Collier, R.J.; Chan, J. Anthrax lethal toxin induces cell death-independent permeability in zebrafish vasculature (2008), Proc. Natl. Acad. Sci. USA, 105, 2439-2444.
[Fink 2008] Fink, S.L.; Bergsbaken, T.; Cookson, B.T. Anthrax lethal toxin and Salmonella elicit the common cell death pathway of caspase-1-dependent pyroptosis via distinct mechanisms (2008), Proc. Natl. Acad. Sci. USA, 105, 4312-4317.
[Barson 2008] Barson, H.V.; Mollenkopf, H.; Kaufmann, S.H.; Rijpkema, S. Anthrax lethal toxin suppresses chemokine production in human neutrophil NB-4 cells (2008), Biochem. Biophys. Res. Commun., 374, 288-293.
[Tan 2009] Tan, Y.K.; Kusuma, C.M.; St John, L.J.; Vu, H.A.; Alibek, K.; Wu, A. Induction of autophagy by anthrax lethal toxin (2009), Biochem. Biophys. Res. Commun., 379, 293-297.
[Jung 2008] Jung, K.H.; Seo, G.M.; Yoon, J.W.; Park, K.S.; Kim, J.C.; Kim, S.J.; Oh, K.G.; Lee, J.H.; Chai, Y.G. Protein expression pattern of murine macrophages treated with anthrax lethal toxin (2008), Biochim. Biophys. Acta, 1784, 1501-1506.
[Gaddis 2008] Gaddis, B.D.; Rubert Perez, C.M.; Chmielewski, J. Inhibitors of anthrax lethal factor based upon N-oleoyldopamine (2008), Bioorg. Med. Chem. Lett., 18, 2467-2470.
[Reig 2008] Reig, N.; Jiang, A.; Couture, R.; Sutterwala, F.S.; Ogura, Y.; Flavell, R.A.; Mellman, I.; van der Goot, F.G. Maturation modulates caspase-1-independent responses of dendritic cells to Anthrax lethal toxin (2008), Cell. Microbiol., 10, 1190-1207.
[Wickliffe 2008b] Wickliffe, K.E.; Leppla, S.H.; Moayeri, M. Killing of macrophages by anthrax lethal toxin: involvement of the N-end rule pathway (2008), Cell. Microbiol., 10, 1352-1362.
[Levin 2008] Levin, T.C.; Wickliffe, K.E.; Leppla, S.H.; Moayeri, M. Heat shock inhibits caspase-1 activity while also preventing its inflammasome-mediated activation by anthrax lethal toxin (2008), Cell. Microbiol., 10, 2434-2446.
[Omland 2008] Omland, K.S.; Brys, A.; Lansky, D.; Clement, K.; Lynn, F.; Lynn, F. Interlaboratory comparison of results of an anthrax lethal toxin neutralization assay for assessment of functional antibodies in multiple species (2008), Clin. Vaccine Immunol., 15, 946-953.
[Chou 2008] Chou, P.J.; Newton, C.A.; Perkins, I.; Friedman, H.; Klein, T.W. Suppression of dendritic cell activation by anthrax lethal toxin and edema toxin depends on multiple factors including cell source, stimulus used, and function tested (2008), DNA Cell Biol., 27, 637-648.
[Shaw 2008] Shaw, C.A.; Starnbach, M.N. Both CD4+ and CD8+ T cells respond to antigens fused to anthrax lethal toxin (2008), Infect. Immun., 76, 2603-2611.
[Nour 2009] Nour, A.M.; Yeung, Y.G.; Santambrogio, L.; Boyden, E.D.; Stanley, E.R.; Brojatsch, J. Anthrax lethal toxin triggers the formation of a membrane-associated inflammasome complex in murine macrophages (2009), Infect. Immun., 77, 1262-1271.
[deCathelineau 2009] deCathelineau, A.M.; Bokoch, G.M. Inactivation of rho GTPases by statins attenuates anthrax lethal toxin activity (2009), Infect. Immun., 77, 348-359.
[Kocer 2008] Kocer, S.S.; Matic, M.; Ingrassia, M.; Walker, S.G.; Roemer, E.; Licul, G.; Simon, S.R. Effects of anthrax lethal toxin on human primary keratinocytes (2008), J. Appl. Microbiol., 105, 1756-1767.
[Xu 2008] Xu, L.; Fang, H.; Frucht, D.M. Anthrax lethal toxin increases superoxide production in murine neutrophils via differential effects on MAPK signaling pathways (2008), J. Immunol., 180, 4139-4147.
[Warfel 2008] Warfel, J.M.; DAgnillo, F. Anthrax lethal toxin enhances TNF-induced endothelial VCAM-1 expression via an IFN regulatory factor-1-dependent mechanism (2008), J. Immunol., 180, 7516-7524.
[Alfano 2009] Alfano, R.W.; Leppla, S.H.; Liu, S.; Bugge, T.H.; Meininger, C.J.; Lairmore, T.C.; Mulne, A.F.; Davis, S.H.; Duesbery, N.S.; Frankel, A.E. Matrix metalloproteinase-activated anthrax lethal toxin inhibits endothelial invasion and neovasculature formation during in vitro morphogenesis (2009), Mol. Cancer Res., 7, 452-461.
[Chapelsky 2008] Chapelsky, S.; Batty, S.; Frost, M.; Mogridge, J. Inhibition of anthrax lethal toxin-induced cytolysis of RAW264.7 cells by celastrol (2008), PLoS ONE, 3, e1421.
[Raymond 2009] Raymond, B.; Batsche, E.; Boutillon, F.; Wu, Y.Z.; Leduc, D.; Balloy, V.; Raoust, E.; Muchardt, C.; Goossens, P.L.; Touqui, L. Anthrax lethal toxin impairs IL-8 expression in epithelial cells through inhibition of histone H3 modification (2009), PLoS Pathog., 5, e1000359.
[Ha 2010] Ha, S.D.; Ham, B.; Mogridge, J.; Saftig, P.; Lin, S.; Kim, S.O. Cathepsin B-mediated autophagy flux facilitates the anthrax toxin receptor 2-mediated delivery of anthrax lethal factor into the cytoplasm (2010), J. Biol. Chem., 285, 2120-2129.
[Pentelute 2010] Pentelute, B.L.; Barker, A.P.; Janowiak, B.E.; Kent, S.B.; Collier, R.J. A semisynthesis platform for investigating structure-function relationships in the N-terminal domain of the anthrax Lethal Factor (2010), ACS Chem. Biol., 5, 359-364.
[Raymond 2010] Raymond, B.; Ravaux, L.; Memet, S.; Wu, Y.; Sturny-Leclere, A.; Leduc, D.; Denoyelle, C.; Goossens, P.L.; Paya, M.; Raymondjean, M.; Touqui, L. Anthrax lethal toxin down-regulates type-IIA secreted phospholipase A(2) expression through MAPK/NF-kappaB inactivation (2010), Biochem. Pharmacol., 79, 1149-1155.
[Ngai 2010] Ngai, S.; Batty, S.; Liao, K.C.; Mogridge, J. An anthrax lethal factor mutant that is defective at causing pyroptosis retains proapoptotic activity (2010), FEBS J., 277, 119-127.
[Kong 2009] Kong, Y.; Guo, Q.; Yu, C.; Dong, D.; Zhao, J.; Cai, C.; Hou, L.; Song, X.; Fu, L.; Xu, J.; Chen, W. Fusion protein of DELTA 27LFn and EFn has the potential as a novel anthrax toxin inhibitor (2009), FEBS Lett., 583, 1257-1260.
[Zakharova 2009] Zakharova, M.Y.; Kuznetsov, N.A.; Dubiley, S.A.; Kozyr, A.V.; Fedorova, O.S.; Chudakov, D.M.; Knorre, D.G.; Shemyakin, I.G.; Gabibov, A.G.; Kolesnikov, A.V. Substrate recognition of anthrax lethal factor examined by combinatorial and pre-steady-state kinetic approaches (2009), J. Biol. Chem., 284, 17902-17913.
[Chiu 2009] Chiu, T.L.; Solberg, J.; Patil, S.; Geders, T.W.; Zhang, X.; Rangarajan, S.; Francis, R.; Finzel, B.C.; Walters, M.A.; Hook, D.J.; Amin, E.A. Identification of novel non-hydroxamate anthrax toxin lethal factor inhibitors by topomeric searching, docking and scoring, and in vitro screening (2009), J. Chem. Inf. Model., 49, 2726-2734.
[Hu 2009] Hu, H.; Leppla, S.H. Anthrax toxin uptake by primary immune cells as determined with a lethal factor-beta-lactamase fusion protein (2009), PLoS ONE, 4, e7946.
[Moayeri 2009] Moayeri, M.; Crown, D.; Dorward, D.W.; Gardner, D.; Ward, J.M.; Li, Y.; Cui, X.; Eichacker, P.; Leppla, S.H. The heart is an early target of anthrax lethal toxin in mice: a protective role for neuronal nitric oxide synthase (nNOS) (2009), PLoS Pathog., 5, e1000456.
[Abrami 2010] Abrami, L.; Kunz, B.; van der Goot, F.G. Anthrax toxin triggers the activation of src-like kinases to mediate its own uptake (2010), Proc. Natl. Acad. Sci. USA, 107, 1420-1424.
[Dalkas 2009] Dalkas, G.A.; Papakyriakou, A.; Vlamis-Gardikas, A.; Spyroulias, G.A. Insights into the anthrax lethal factor-substrate interaction and selectivity using docking and molecular dynamics simulations (2009), Protein Sci., 18, 1774-1785.
[Kuklenyik 2011] Kuklenyik, Z.; Boyer, A.E.; Lins, R.; Quinn, C.P.; Gallegos-Candela, M.; Woolfitt, A.; Pirkle, J.L.; Barr, J.R. Comparison of MALDI-TOF-MS and HPLC-ESI-MS/MS for endopeptidase activity-based quantification of anthrax lethal factor in serum (2011), Anal. Chem., 83, 1760-1765.
[Li 2011] Li, F.; Terzyan, S.; Tang, J. Subsite specificity of anthrax lethal factor and its implications for inhibitor development (2011), Biochem. Biophys. Res. Commun., 407, 400-405.
[Saebel 2011] Saebel, C.E.; Carbone, R.; Dabous, J.R.; Lo, S.Y.; Siemann, S. Preparation and characterization of cobalt-substituted anthrax lethal factor (2011), Biochem. Biophys. Res. Commun., 416, 106-110.
[Dalkas 2010] Dalkas, G.A.; Chasapis, C.T.; Gkazonis, P.V.; Bentrop, D.; Spyroulias, G.A. Conformational dynamics of the anthrax lethal factor catalytic center (2010), Biochemistry, 49, 10767-10769.
[Little 2011] Little, S.F.; Webster, W.M.; Fisher, D.E. Monoclonal antibodies directed against protective antigen of Bacillus anthracis enhance lethal toxin activity in vivo (2011), FEMS Immunol. Med. Microbiol., 62, 11-22.
[Liu 2012] Liu, T.; Milia, E.; Warburton, R.R.; Hill, N.S.; Gaestel, M.; Kayyali, U.S. Anthrax lethal toxin disrupts the endothelial permeability barrier through blocking p38 signaling (2012), J. Cell. Physiol., 227, 1438-1445.
[Thomas 2011] Thomas, J.; Epshtein, Y.; Chopra, A.; Ordog, B.; Ghassemi, M.; Christman, J.W.; Nattel, S.; Cook, J.L.; Levitan, I. Anthrax lethal factor activates K+ channels to induce IL-1beta secretion in macrophages (2011), J. Immunol., 186, 5236-5243.
[Vuyisich 2012] Vuyisich, M.; Sanders, C.; Graves, S. Binding and cell intoxication studies of anthrax lethal toxin (2012), Mol. Biol. Rep., 2012, 1-7.
[Guichard 2010] Guichard, A.; McGillivray, S.; Cruz-Moreno, B.; Van Sorge, N.; Nizet, V.; Bier, E. Anthrax toxins cooperatively inhibit endocytic recycling by the Rab11/Sec15 exocyst (2010), Nature, 467, 854-858.
[Rivera 2010] Rivera, J.; Cordero, R.; Nakouzi, A.; Frases, S.; Nicola, A.; Casadevall, A. Bacillus anthracis produces membrane-derived vesicles containing biologically active toxins (2010), Proc. Natl. Acad. Sci. USA, 107, 19002-19007.
[Bromberg-White 2010] Bromberg-White, J.; Lee, C.S.; Duesbery, N. Consequences and utility of the zinc-dependent metalloprotease activity of anthrax lethal toxin (2010), Toxins, 2, 1038-1053.
[Xie 2011] Xie, T.; Auth, R.D.; Frucht, D.M. The effects of anthrax lethal toxin on host barrier function (2011), Toxins, 3, 591-607.
[Maize 2014] Maize, K.; Kurbanov, E.; De La Mora-Rey, T.; Geders, T.; Hwang, D.; Walters, M.; Johnson, R.; Amin, E.; Finzel, B. Anthrax toxin lethal factor domain 3 is highly mobile and responsive to ligand binding (2014), Acta Crystallogr. Sect. D, 70, 2813-2822.
[Moayeri 2013] Moayeri, M.; Crown, D.; Jiao, G.; Kim, S.; Johnson, A.; Leysath, C.; Leppla, S. Small-molecule inhibitors of lethal factor protease activity protect against anthrax infection (2013), Antimicrob. Agents Chemother., 57, 4139-4145.
[Vourtsis 2014] Vourtsis, D.; Chasapis, C.; Pairas, G.; Bentrop, D.; Spyroulias, G. NMR conformational properties of an Anthrax lethal factor domain studied by multiple amino acid-selective labeling (2014), Biochem. Biophys. Res. Commun., 450, 335-340.
[Montpellier 2013] Montpellier, L.; Siemann, S. Effect of pH on the catalytic function and zinc content of native and immobilized anthrax lethal factor (2013), FEBS Lett., 587, 317-321.
[Ouyang 2014] Ouyang, W.; Torigoe, C.; Fang, H.; Xie, T.; Frucht, D. Anthrax lethal toxin inhibits translation of hypoxia-inducible factor 1alpha and causes decreased tolerance to hypoxic stress (2014), J. Biol. Chem., 289, 4180-4190.
[Antonelli 2014] Antonelli, A.; Zhang, Y.; Golub, L.; Johnson, F.; Simon, S. Inhibition of anthrax lethal factor by curcumin and chemically modified curcumin derivatives (2014), J. Enzyme Inhib. Med. Chem., 29, 663-669.
[Lo 2014] Lo, S.; Säbel, C.; Webb, M.; Walsby, C.; Siemann, S. High metal substitution tolerance of anthrax lethal factor and characterization of its active copper-substituted analogue (2014), J. Inorg. Biochem., 140, 12-22.
[Liao 2014] Liao, H.; Liu, H.; Chen, W.; Ho, Y. Structure-based pharmacophore modeling and virtual screening to identify novel inhibitors for anthrax lethal factor (2014), Med. Chem. Res., 23, 3725-3732.
[Sun 2012] Sun, C.; Fang, H.; Xie, T.; Auth, R.; Patel, N.; Murray, P.; Snoy, P.; Frucht, D. Anthrax lethal toxin disrupts intestinal barrier function and causes systemic infections with enteric bacteria (2012), PLoS ONE, 7, e33583.
[Levinsohn 2012] Levinsohn, J.; Newman, Z.; Hellmich, K.; Fattah, R.; Getz, M.; Liu, S.; Sastalla, I.; Leppla, S.; Moayeri, M. Anthrax lethal factor cleavage of Nlrp1 is required for activation of the inflammasome (2012), PLoS Pathog., 8, e1002638.
[Kassab 2013] Kassab, E.; Darwish, M.; Timsah, Z.; Liu, S.; Leppla, S.; Frankel, A.; Abi-Habib, R. Cytotoxicity of anthrax lethal toxin to human acute myeloid leukemia cells is nonapoptotic and dependent on extracellular signal-regulated kinase 1/2 activity (2013), Transl. Oncol., 6, 25-32.
[Lo 2015] Lo, S.Y.; Saebel, C.E.; Mapletoft, J.P.J.; Siemann, S. Influence of chemical denaturants on the activity, fold and zinc status of anthrax lethal factor (2015), Biochem. Biophys. Rep., 1, 68-77 .
[Goldberg 2016] Goldberg, A.B.; Turk, B.E. Inhibitors of the metalloproteinase anthrax lethal factor (2016), Curr. Top. Med. Chem., 16, 2350-2358 .
[Maize 2015] Maize, K.M.; Kurbanov, E.K.; Johnson, R.L.; Amin, E.A.; Finzel, B.C. Ligand-induced expansion of the S1 site in the anthrax toxin lethal factor (2015), FEBS Lett., 589, 3836-3841 .
[Zhang 2015] Zhang, W.W.; Wang, X.; Xie, P.; Yuan, S.T.; Liu, Q.H. Anthrax lethal toxin suppresses high glucose induced VEGF over secretion through a post-translational mechanism (2015), Int. J. Ophthalmol., 8, 453-458 .
[Ma 2017] Ma, P.; Cardenas, A.E.; Chaudhari, M.I.; Elber, R.; Rempe, S.B. The impact of protonation on early translocation of anthrax lethal factor kinetics from molecular dynamics simulations and milestoning theory (2017), J. Am. Chem. Soc., 139, 14837-14840 .
[Ouyang 2017] Ouyang, W.; Guo, P.; Fang, H.; Frucht, D.M. Anthrax lethal toxin rapidly reduces c-Jun levels by inhibiting c-Jun gene transcription and promoting c-Jun protein degradation (2017), J. Biol. Chem., 292, 17919-17927 .
[Goldberg 2017] Goldberg, A.B.; Cho, E.; Miller, C.J.; Lou, H.J.; Turk, B.E. Identification of a substrate-selective exosite within the metalloproteinase anthrax lethal factor (2017), J. Biol. Chem., 292, 814-825 .
[Krantz 2016] Krantz, B. Anthrax lethal toxin co-complexes are stabilized by contacts between adjacent lethal factors (2016), J. Gen. Physiol., 148, 1966-1970 .
[Young 2018] Young, C.J.; Richard, K.; Beruar, A.; Lo, S.Y.; Siemann, S. An investigation of the pH dependence of copper-substituted anthrax lethal factor and its mechanistic implications (2018), J. Inorg. Biochem., 182, 1-8 .
[Kong 2015] Kong, Q.; Song, Y.; Mu, M.; Han, X.; Si, C.; Li, F. Effects of metalloprotease anthrax lethal factor on its peptide-based inhibitor R9LF-1 (2015), Mol. Cell. Biochem., 406, 293-299 .